aluminum maltolate
organism not stated, Comparative Toxicogenomics Database, MeSH C067527

Interactions in context:
- GDNF protein inhibits the reaction [aluminum maltolate affects the localization of BAX protein] (PMID 11592846)
- GDNF protein inhibits the reaction [aluminum maltolate results in decreased expression of BCL2 protein] (PMID 11592846)
- GDNF protein promotes the reaction [aluminum maltolate results in increased expression of BCL2L1 protein] (PMID 11592846)
- GDNF protein inhibits the reaction [aluminum maltolate results in increased activity of CASP3 protein] (PMID 11592846)
